MNXR201196: reaction in the MetaNetX namespace

Reaction: 1-hexadecanoyl-2-(9Z,12Z-octadecadienoyl)-sn-glycero-3-phosphocholine (MNXM1107143) + 1-hexadecanoyl-sn-glycero-3-phosphocholine (MNXM1107742) = 2-(9Z,12Z-octadecadienoyl)-sn-glycero-3-phosphocholine (MNXM150585) + 1,2-dihexadecanoyl-sn-glycero-3-phosphocholine (MNXM32122)
Mass and charge balanced.

The same reaction in each source database:
- Rhea 68988: 1-hexadecanoyl-2-(9Z,12Z-octadecadienoyl)-sn-glycero-3-phosphocholine + 1-hexadecanoyl-sn-glycero-3-phosphocholine = 2-(9Z,12Z-octadecadienoyl)-sn-glycero-3-phosphocholine + 1,2-dihexadecanoyl-sn-glycero-3-phosphocholine
